CPSF4 (Homo sapiens): relations recorded in Comparative Toxicogenomics Database

CPSF4 is affected by 2-methylcholine [PMID 21179406]; aflatoxin B1 [PMID 22100608]; all-trans-retinoic acid [PMID 33167477]; aristolochic acid A [PMID 33212167]; cadmium atom [PMID 35301059]; caffeine [PMID 35688186]; cisplatin [PMID 27392435]; copper(II) sulfate [PMID 19549813]; ethyl methanesulfonate [PMID 23649840]; ivermectin [PMID 32959892]; lead(0) [PMID 28903495]; methyl methanesulfonate [PMID 23649840]; pyrimidifen [PMID 33512557]; ribonucleotide; rotenone [PMID 33512557]; sunitinib [PMID 31533062]; tebufenpyrad [PMID 33512557]; thifluzamide [PMID 33512557]; valproic acid [PMID 29154799].